Relations of Homo sapiens MPST in Recon X, through Pathway Commons
These relations were computed from reaction records, so a cited paper may support only one of the underlying steps.

MPST catalyses a step that follows the step catalysed by ACADVL [PMID 12654921, 20195903, 20490924]; ECI1 [PMID 12654921, 15351645]; GOT1 [PMID 4828222, 7113743, 15189131, 16107337]; HADHB [PMID 12654921, 20195903, 20490924]; LDHA [PMID 4828222, 7054184]; LDHAL6A [PMID 4828222, 7054184]; LDHAL6B [PMID 4828222, 7054184]; LDHB [PMID 4828222, 7054184]; LEFTY1 [PMID 8012501, 8188243, 12654921]; PYCR1 [PMID 8012501, 8188243, 12654921]; PYCR2 [PMID 8012501, 8188243, 12654921]; PYCR3 [PMID 8012501, 8188243, 12654921]; UEVLD [PMID 4828222, 7054184].
MPST catalyses a step that precedes the step catalysed by ACAA2 [PMID 12654921, 20195903, 20490924]; ACADM [PMID 1730577, 12654921, 20195903, 20490924]; APRT [PMID 6014, 20958, 4383524, 4391087, 4828222, 7107625 and 4 more]; CAD [PMID 4828222, 6469715, 10347152]; ECHS1 [PMID 1730577, 12654921, 20195903, 20490924]; ECI1 [PMID 12654921, 15351645]; GPT [PMID 1931970, 4828222, 11863375, 16107337]; GPT2 [PMID 4828222, 11863375, 16107337]; HADH [PMID 12654921, 20195903, 20490924]; HPRT1 [PMID 6014, 20958, 4383524, 4391087, 4828222, 7107625 and 4 more]; LDHA [PMID 2440048, 4828222, 11276087, 11377399, 15240094, 16107337]; LDHAL6A [PMID 2440048, 4828222, 11377399, 15240094, 16107337]; LDHAL6B [PMID 2440048, 3526995, 4828222, 10506943, 11377399, 12871026 and 26 more]; LDHB [PMID 2440048, 4828222, 11276087, 11377399, 15240094, 16107337]; LDHD [PMID 4828222, 11955284, 12127981]; LEFTY1 [PMID 8012501, 8188243, 12654921]; NME1 [PMID 1296212, 3003500, 4762917, 4797019, 4822504, 4828222 and 4 more]; NME1-NME2 [PMID 1296212, 3003500, 4762917, 4797019, 4822504, 4828222 and 4 more]; NME2 [PMID 1296212, 3003500, 4762917, 4797019, 4822504, 4828222 and 4 more]; NME3 [PMID 1296212, 3003500, 4762917, 4797019, 4822504, 4828222 and 4 more]; NME4 [PMID 1296212, 3003500, 4762917, 4797019, 4822504, 4828222 and 4 more]; NME5 [PMID 1296212, 3003500, 4762917, 4797019, 4822504, 4828222 and 4 more]; NME6 [PMID 1296212, 3003500, 4762917, 4797019, 4822504, 4828222 and 4 more]; NME7 [PMID 1296212, 3003500, 4762917, 4797019, 4822504, 4828222 and 4 more]; PKLR [PMID 1296212, 3003500, 4762917, 4797019, 4822504, 4828222 and 4 more].
MPST catalyses a step that precedes the step catalysed by PKM [PMID 1296212, 3003500, 4762917, 4797019, 4822504, 4828222 and 4 more]; PRDX6 [PMID 4828222, 9665099, 11013238]; PYCR1 [PMID 8012501, 8188243, 12654921]; PYCR2 [PMID 8012501, 8188243, 12654921]; PYCR3 [PMID 8012501, 8188243, 12654921]; SLC16A3 [PMID 4828222, 7835905, 8476015, 9425115, 9508842, 9649795 and 5 more]; SLC16A7 [PMID 4828222, 7835905, 8476015, 9425115, 9508842, 9649795 and 6 more]; SLC7A6 [PMID 4828222, 12739169]; SLC7A9 [PMID 4828222, 12739169]; UEVLD [PMID 2440048, 4828222, 11377399, 15240094].
MPST controls consumption of 3-mercaptopyruvate [PMID 4828222, 16107337]; hydrogen cyanide [PMID 3526995, 4828222, 10506943, 12871026, 18872649, 19625201 and 6 more]; lauroyl-CoA(4-) [PMID 12654921]; trans-dodec-2-enoyl-CoA(4-) [PMID 12654921].
MPST controls production of lauroyl-CoA(4-) [PMID 12654921]; pyruvate [PMID 3526995, 4828222, 10506943, 12871026, 16107337, 18855522 and 13 more]; thiocyanate [PMID 3526995, 4828222, 10506943, 12871026, 18872649, 19625201 and 6 more]; trans-dodec-2-enoyl-CoA(4-) [PMID 12654921].